Pathway figure: Signal transduction mechanism of SWELL1 in different tissues and cells
Paper: Recent insights on the impact of SWELL1 on metabolic syndromes. Mianhong Qin, et al. Front Pharmacol. 2025;16(NA). PMC11968765, F2
Automatic matches of the figure's words to Homo sapiens gene names (unchecked): CAV1, GRB2, FOXO1, JUN, BCL2, CDK2, CCND1, BAX, YBX1, NSUN2

Caption: Schematic diagram of the signal transduction mechanism of SWELL1 in different tissues and cells. SWELL1 exerts regulatory effects in different tissues and cells through various signaling pathways: (1) Skeletal muscle and adipose tissue: SWELL1 forms a complex with Cav1 and Grb2 to regulate the insulin signaling pathway, thereby affecting glucose metabolism. (2) Pancreatic beta cells: Glucose metabolism or changes in cell volume activate SWELL1, which interacts with voltage-gated calcium channels to promote calcium influx and trigger insulin secretion. (3) Liver tissue: SWELL1 affects lipid metabolism by regulating PPAR γ signaling and arachidonic acid metabolism pathways. (4) Cancer cells: SWELL1 regulates cancer cell proliferation and migration through signaling pathways such as PKCa and JUN, and regulates cancer cell apoptosis through signaling pathways such as p53 and PI3K/AKT. The solid pointed arrow represents promotion, the solid flat arrow represents inhibition, and the dashed arrow represents potential or indirect mechanisms
